succinate--hydroxymethylglutarate CoA-transferase
Rhea reaction RHEA:24948

Enzyme classification: EC 2.8.3.13, succinate--hydroxymethylglutarate CoA-transferase
Equation: 3-hydroxy-3-methylglutarate + malonyl-CoA = (3S)-3-hydroxy-3-methylglutaryl-CoA + malonate
Left side:
- 3-hydroxy-3-methylglutarate [3-hydroxy-3-methylglutarate(2−)]: CHEBI:17325; formula C6H8O5, charge -2; SMILES CC(O)(CC(=O)[O-])CC(=O)[O-]
- malonyl-CoA [malonyl-CoA(5−)]: CHEBI:57384; formula C24H33N7O19P3S, charge -5; SMILES CC(C)(COP(=O)([O-])OP(=O)([O-])OC[C@H]1O[C@@H](n2cnc3c(N)ncnc32)[C@H](O)[C@@H]1OP(=O)([O-])[O-])[C@@H](O)C(=O)NCCC(=O)NCCSC(=O)CC(=O)[O-]
Right side:
- (3S)-3-hydroxy-3-methylglutaryl-CoA [(3S)-3-hydroxy-3-methylglutaryl-CoA(5−)]: CHEBI:43074; formula C27H39N7O20P3S, charge -5; SMILES CC(C)(COP(=O)([O-])OP(=O)([O-])OC[C@H]1O[C@@H](n2cnc3c(N)ncnc32)[C@H](O)[C@@H]1OP(=O)([O-])[O-])[C@@H](O)C(=O)NCCC(=O)NCCSC(=O)C[C@@](C)(O)CC(=O)[O-]
- malonate [malonate(2−)]: CHEBI:15792; formula C3H2O4, charge -2; SMILES O=C([O-])CC(=O)[O-]
Reaction SMILES (left to right): CC(O)(CC(=O)[O-])CC(=O)[O-].CC(C)(COP(=O)([O-])OP(=O)([O-])OC[C@H]1O[C@@H](N2C=NC3=C2N=CN=C3N)[C@H](O)[C@@H]1OP(=O)([O-])[O-])[C@@H](O)C(=O)NCCC(=O)NCCSC(=O)CC(=O)[O-]>>CC(C)(COP(=O)([O-])OP(=O)([O-])OC[C@H]1O[C@@H](N2C=NC3=C2N=CN=C3N)[C@H](O)[C@@H]1OP(=O)([O-])[O-])[C@@H](O)C(=O)NCCC(=O)NCCSC(=O)C[C@@](C)(O)CC(=O)[O-].O=C([O-])CC(=O)[O-]
Status: approved, chemically balanced.
Cross-references: MetaCyc RXN-14051

Literature: PMID:6946836
